Ortholog: ets translocation variant 4
KEGG ortholog K15592
Symbol: ETV4

Pathways:
  Transcriptional misregulation in cancer (map05202)

Diseases:
  Prostate cancer (H00024)
  Ewing sarcoma (H00035)

Functional classification:
  KEGG Orthology (KO) > Brite Hierarchies > Protein families: genetic information processing > Transcription factors
  Transcription factors > Eukaryotic type > Helix-turn-helix > Tryptophan clusters Ets-type

Genes in model organisms:
  Homo sapiens (human): ETV4
  Mus musculus (house mouse): Etv4
  Rattus norvegicus (rat): Etv4
  Danio rerio (zebrafish): etv4

References:
  Higashino F et al. Isolation of a cDNA encoding the adenovirus E1A enhancer binding protein: a new human member of the ets oncogene family. Nucleic Acids Res 21:547-53 (1993) PMID:8441666
  Tu JJ et al. Gene fusions between TMPRSS2 and ETS family genes in prostate cancer: frequency and transcript variant analysis by RT-PCR and FISH on paraffin-embedded tissues. Mod Pathol 20:921-8 (2007) doi:10.1038/modpathol.3800903
